Possible Homo sapiens genes, matched automatically to the figure's text: GPI, GAPDH, OGDH, PGK1, PGM1, PEPC, FH, PC

Caption: Most of Theileria parva proteins involved in glycolysis and tricarboxylic acid cycles were identified in this study. The glycolysis pathway is shown on the left and tricarboxylic acid cycle is shown on the right. Colour code for proteins: green, enzymes that were identified by MS; blue, enzymes encoded in the T. parva genome but not identified by MS; red, enzymes not encoded by the T. parva genome and not identified in this study. Enzymes identified by MS have open reading frame locus tags included in brackets (see below): HK, hexokinase (TpMuguga_01g00043); GPi, glucose 6-phosphate-isomerase (TpMuguga_03g00346); PFK, phosphofructokinase (TpMuguga_02g00577); FBP, fructose bisphosphatase; FBA, fructose bisphosphate aldolase (TpMuguga_01g00101); TPI, triosephosphate isomerase (TpMuguga_04g00464); Gly-3PDH, glycerol-3-phosphate dehydrogenase; Gly-K, glycerol kinase; GAPDH, glyceraldehyde phosphate dehydrogenase (TpMuguga_02g00858); PGK-1, phosphoglycerate kinase (TpMuguga_01g00965); PGM-1, phosphoglycerate mutase (TpMuguga_04g00690); ENO, enolase (TpMuguga_04g00700); PK, pyruvate kinase (TpMuguga_02g00134, TpMuguga_04g00607); LDH, lactate dehydrogenase (TpMuguga_01g01182); PC, pyruvate carboxylase; ACH, aconitate hydratase-1 (TpMuguga_01g01050); IDH, isocitrate dehydrogenase (TpMuguga_04g00620); OGDH, oxoglutarate dehydrogenase (TpMuguga_01g00262); SCL, succinyl coenzyme A ligase (TpMuguga_04g00660); SDH, succinate dehydrogenase (TpMuguga_01g00210); FH, fumarate hydratase-1 (TpMuguga_03g00078); MDH, malate dehydrogenase; MQOR, Malate: quinone oxidoreductase (TpMuguga_03g00758); CS, citrate synthase (TpMuguga_02g00666); PEPC, phosphoenolpyruvate carboxylase; PEPCK, phosphoenolpyruvate carboxykinase (TpMuguga_01g00495). (For interpretation of the references to colour in this figure legend, the reader is referred to the web version of this article.)
Paper: Characterization of the Theileria parva sporozoite proteome. James Nyagwange, et al. Int J Parasitol. 2018 Mar;48(3-4):265-273. PMC5854367, F1
Pathway figure: Most of Theileria parva proteins involved in glycolysis and tricarboxylic acid cycles were identified in this study
